Reaction: D-Alanine methyl ester (MNXM167528) = L-Alanine methyl ester (MNXM168069)
Mass and charge balanced.
Compounds:
- D-Alanine methyl ester (MNXM167528; sabiorkM:26003), C4H9NO2, charge 0, SMILES COC(=O)[C@@H](C)N
- L-Alanine methyl ester (MNXM168069; sabiorkM:26004), C4H9NO2, charge 0, SMILES COC(=O)[C@H](C)N

The same reaction in each source database:
- SABIO-RK: L-Alanine methyl ester = D-Alanine methyl ester

Names: alanine racemase
EC numbers: 5.1.1.1 (alanine racemase)
Source identifiers: SABIO-RK 10980
MetaNetX MNXR130199
